A KEGG ortholog group

## Reactions catalysed
D-Galactosamine 6-phosphate + H2O <=> D-Tagatose 6-phosphate + Ammonia (R08365)

## Pathways
Galactose metabolism (map00052)
Metabolic pathways (map01100)

This ortholog is D-galactosamine 6-phosphate deaminase/isomerase.
KEGG ortholog K02082
Symbol: agaS
EC: 3.5.99.-

## Genes in model organisms
Escherichia coli K-12 MG1655: agaS

## Cross-references
COG: COG2222

## References
Hu Z et al. Genetic analysis of the roles of agaA, agaI, and agaS genes in the N-acetyl-D-galactosamine and D-galactosamine catabolic pathways in Escherichia coli strains O157:H7 and C. BMC Microbiol 13:94 (2013) doi:10.1186/1471-2180-13-94
